Relations of Homo sapiens ABRAXAS1 in Comparative Toxicogenomics Database, through Pathway Commons
This database curates links between chemicals and genes. Its gene-to-gene pairs are inferred by rule, often only because both genes are linked to the same chemical, so the cited papers may not show a direct effect.

ABRAXAS1 has its expression controlled by CYP3A4 [PMID 33884520]; NOG [PMID 27188386].
ABRAXAS1 is affected by Delta(9)-tetrahydrocannabinol [PMID 29691375]; FR900359 [PMID 37730182]; N(alpha)-methyl-L-tryptophan [PMID 31054353]; all-trans-retinoic acid [PMID 21934132, 23724009, 33167477]; benzo[a]pyrene [PMID 27901495]; bisphenol A [PMID 25181051, 28505145, 29275510, 31601247]; caffeine [PMID 35688186]; coumestrol [PMID 19167446]; cyclosporin A [PMID 20106945]; dicrotophos [PMID 28302478]; dorsomorphin [PMID 27188386]; melphalan [PMID 22363485]; methylmercury chloride [PMID 23458150, 28001369]; nickel sulfate [PMID 22714537]; phenylmercury acetate [PMID 26272509, 27188386]; potassium chromate [PMID 22714537]; quercetin [PMID 21632981]; rotenone [PMID 29955902]; sodium arsenite [PMID 28595984]; sunitinib [PMID 31533062]; temozolomide [PMID 31758290]; trichostatin A [PMID 24935251, 26272509, 27188386, 28542535]; valproic acid [PMID 23179753, 23527032, 24935251].